Reaction: D-glyceraldehyde 3-phosphate (MNXM1372045) + 2 Oxidized-ferredoxins (MNXM588581) + H2O (WATER) = 3 H(+) (MNXM1) + 2 Reduced-ferredoxins (MNXM681091) + (2R)-3-phosphoglycerate (MNXM727604)
Mass and charge balanced.
Compounds:
- D-glyceraldehyde 3-phosphate (MNXM1372045; chebi:59776), C3H5O6P, charge -2, SMILES O=C[C@H](O)COP(=O)([O-])[O-]
- Oxidized-ferredoxins (MNXM588581; seedM:cpd27757), Fe2S2*8, charge 6, SMILES [*][*][Fe+3]1([*][*])S[Fe+3]([*][*])([*][*])S1
- H2O (WATER; mnx:WATER), H2O, charge 0, SMILES [H]O[H]
- H(+) (MNXM1; mnx:PROTON), H, charge 1, SMILES [H+]
- Reduced-ferredoxins (MNXM681091; seedM:cpd28082), Fe2S2*8, charge 5, SMILES [*][*][Fe+2]1([*][*])S[Fe+3]([*][*])([*][*])S1
- (2R)-3-phosphoglycerate (MNXM727604; chebi:58272), C3H4O7P, charge -3, SMILES O=C([O-])[C@H](O)COP(=O)([O-])[O-]

The same reaction in each source database:
- ModelSEED: H2O + Glyceraldehyde3-phosphate + 2 Oxidized-ferredoxins = 3 H+ + 3-Phosphoglycerate + 2 Reduced-ferredoxins

Names: glyceraldehyde-3-phosphate dehydrogenase (ferredoxin); 1.2.7.6-RXN.c; D-glyceraldehyde-3-phosphate:ferredoxin oxidoreductase; GAPOR; glyceraldehyde-3-phosphate Fd oxidoreductase; glyceraldehyde-3-phosphate ferredoxin reductase
EC numbers: 1.2.7.6 (glyceraldehyde-3-phosphate dehydrogenase (ferredoxin))
Source identifiers: ModelSEED rxn17211
MetaNetX MNXR173957
